methanol oxidation to formaldehyde IV (MetaCyc pathway)

2 reactions in ModelSEED biochemistry, ordered through shared intermediates.

1. 2 H2O2 => 2 H2O + O2
  hydrogen-peroxide:hydrogen-peroxide oxidoreductase, rxn00006; EC 1.11.1.21, 1.11.1.6; dG'0 -45.4 +/- 0.0 kcal/mol (Group contribution)
2. O2 + Methanol => H2O2 + Formaldehyde
  Methanol:oxygen oxidereductase, rxn00432; EC 1.1.3.13

Classes: Methanol Oxidation; C1 Compound Utilization and Assimilation; Degradation/Utilization/Assimilation